A drug group

Class:
- Cardiovascular agent
- DG01925  Renin-angiotensin system inhibitor
- DG01501  Angiotensin-converting enzyme inhibitor
- DG03231  Antihypertensive
- DG01501  Angiotensin-converting enzyme inhibitor

The drug group described above: Imidapril
KEGG drug group DG00347

Members:
- D08068  Imidapril (INN)
- D01549  Imidapril hydrochloride (JP19)  <JP>

Comment:
- ATC code: C09AA16
